MNXR166622: iron(III) enterobactin esterase

Reaction: H(+) + Fe(III)-enterobactin + 3 H2O = Fe(III)-[N-(2,3-dihydroxybenzoyl)-L-serine] + 2 N-(2,3-dihydroxybenzoyl)-L-serine
Mass and charge balanced.
EC numbers: 3.1.1.108 (iron(III) enterobactin esterase)

The same reaction in each source database:
- MetaCyc RXN-20025: iron(III)-enterobactin complex + 3 H2O + H+ => iron(III)-[N-(2,3-dihydroxybenzoyl)-L-serine] complex + 2 N-(2,3-dihydroxybenzoyl)-L-serine
- Rhea 30111: Fe(III)-enterobactin + 3 H2O + H(+) = Fe(III)-[N-(2,3-dihydroxybenzoyl)-L-serine] + 2 N-(2,3-dihydroxybenzoyl)-L-serine
